Pathway figure: The Vick-Zimmerman pathway of JA biosynthesis from Alpha-linolenic acid
Paper: Differential Induction of Plant Volatile Biosynthesis in the Lima Bean by Early and Late Intermediates of the Octadecanoid-Signaling Pathway. Thomas Koch, et al. Plant Physiol. 1999 Sep;121(1):153-162. PMC59363, Figure 1

Caption: The Vick-Zimmerman pathway of JA biosynthesis from α-linolenic acid. Inhibitors and their putative targets are indicated. Phenidone interferes with lipoxygenase activity, DIECA reduces hydroperoxides to alcohols, and n-propyl gallate inhibits both lipoxygenase and allene oxide cyclase activity. The signaling sequence may be activated by pathogen infestation or herbivore feeding. The intermediates may have distinct and different biological activities: a, acyclic octadecanoids; b, cyclopentanoid C18 fatty acids; c, epi-JA and JA; d, amino acid conjugates of a, b, and c.
